Pathway figure: Possible signaling mechanisms of SERM actions in neurocognition and neuroprotection
Paper: Translational Significance of Selective Estrogen Receptor Modulators in Psychiatric Disorders. Mohammad M. Khan. Int J Endocrinol. 2018;2018:9516592. PMC6196929, Figure 1
Text mining of the figure suggests these Homo sapiens genes: CAT, EGF, BDNF, IGF1, CTNNB1

Caption: Possible signaling mechanisms of SERM actions in neurocognition and neuroprotection. Over the last few years, others and we have shown that SERMs can mediate their actions by initiating genomic (gene expression) and/or nongenomic signaling that involve kinases and phosphatases. In CNS tissues, SERMs can bind and activate both classical estrogen receptors-α and β (ERα or ERβ) as well as nonclassical transmembrane G protein-coupled ER (GPER1). Via agonist action at GPER1, SERMs can activate the PI3K/Akt and MAPK/ERK pathways (, box 1), which have been shown to be involved in neuroprotection and reduction of oxidative stress and neuronal cell death by increasing the expression of antioxidant enzymes (CAT, SOD, GPx, and eNOS), Bcl2, and other trophic factors. Via agonist action at the classical ERα or ERβ, SERMs can activate gene expression/genomic signaling (, box 2) of various growth factors and proteins involved in synaptic plasticity, neurogenesis, memory, and cognition. SERMs can also enhance interaction of ERα or ERβ with MNAR/PELP1, a scaffold/coactivator protein highly expressed in neurons and astrocytes [,]. The resultant ER-MNAR/PELP1 complex can then initiate nongenomic signaling by activating the PI3K/Akt, MAPK/ERK, and Wnt/β-catenin/GSK3β signaling pathways (, box 3). These pathways have been shown to regulate neurogenesis, synaptogenesis, and cognitive behaviors in the normal and model animals of diseases. SERMs can reduce brain inflammation by acting on astroglia via ERα or ERβ. They can reduce microglia proliferation (, box 4) as well as production of inflammatory cytokines and chemokines including IL-1, IL-6, and TNFα via inhibition of nuclear factor-kappa-B (Nf-KB) transactivation (, box 5). Inhibition of this pathway has been shown to induce neuroprotection and reduce neuronal cell death in various cellular and animal models of brain injury. Red arrows indicate increase (upward) or decrease (downward) in the magnitude of response by SERMs.
